Pathway: lipoteichoic acid biosynthesis
Organism: Streptococcus pneumoniae (strain Taiwan19F-14)

Class: Cell wall biogenesis

Member: D-alanine--D-alanyl carrier protein ligase, gene dltA (SPT_2191), UniProt C1CU95, EC 6.2.1.54
  holo-[D-alanyl-carrier protein] + D-alanine + ATP = D-alanyl-[D-alanyl-carrier protein] + AMP + diphosphate [RHEA:55132]
  Location: Cytoplasm
  Evidence for the pathway: by sequence model
Member: D-alanyl carrier protein, gene dltC (SPT_2189), UniProt C1CU93
  Location: Cytoplasm
  Function: Carrier protein involved in the D-alanylation of lipoteichoic acid (LTA). The loading of thioester-linked D-alanine onto DltC is catalyzed by D-alanine--D-alanyl carrier protein ligase DltA. The DltC-carried D-alanyl group is further transferred to cell membrane phosphatidylglycerol (PG) by forming an ester bond, probably catalyzed by DltD. D-alanylation of LTA plays an important role in modulating the properties of the cell wall in Gram-positive bacteria, influencing the net charge of the cell wall.
  Evidence for the pathway: by sequence model
